Alternate Carbon source in Escherichia coli IHE3034
Subsystem of iECOK1_1307, a genome-scale metabolic model of Escherichia coli IHE3034. It holds 2 reactions and 1 gene.

reaction | equation | compartment | EC | gene rule | PMID
D Galactosamine 6 phosphate isomerase | N Acetyl D galactosamine 6 phosphate + H2O -> D Galactosamine 6 phosphate + Ammonium | cytosol | - | agaI [ECOK1_3565] | -
N Acetyl D Galactosamine 6 phosphate isomerase | D Galactosamine 6 phosphate + H2O -> Ammonium + D-Tagatose 6-phosphate | cytosol | 5.3.1.- | agaI [ECOK1_3565] | -